Ddx49: innate immunity interactions
Curated in InnateDB. Organism: Mus musculus.

- Complex of 291 interactors (physical association; G3bp1 rna, Mug1 rna, Sepsecs rna, Kif24 rna, Rtn3 rna, Tmem210 rna, Bpifb5 rna, Bcas1 rna, Mamld1 rna, 4933411K16Rik rna, Mfge8 rna, Tead3 rna, Cope rna, P4htm rna, Dnttip1 rna, Rab11fip2 rna, Dnajc10 rna, Src rna, Fbxo28 rna, Fstl4 rna, Mrpl15 rna, Zc3h10 rna, Mob3b rna, Mt4 rna, Bdkrb1 rna, Hmox1 rna, 6030452D12Rik rna, Ubr3 rna, Ikbke rna, Ctnna1 rna, Dcaf7 rna, Kndc1 rna, Camk1g rna, Dcaf5 rna, Hira rna, Ranbp2 rna, Kpnb1 rna, Mink1 rna, BC025446 rna, 1700019G17Rik rna, Ddx17 rna, Taar9 rna, Pgf rna, Mapk8ip2 rna, Rps2 rna, Slc25a4 rna, Chid1 rna, Slc25a1 rna, Pycrl rna, Tmprss3 rna, Gm6460 rna, Draxin rna, Tnxb rna, Fus rna, Rangap1 rna, Stk17b rna, Gtpbp6 rna, Fgfr4 rna, Miox rna, 2310061C15Rik rna, Tnrc6c rna, Nlrc5 rna, Epn1 rna, Dlst rna, Neu1 rna, Asb13 rna, Rere rna, Luc7l2 rna, Srsf1 rna, Ccnc rna, Ebf4 rna, Chd4 rna, Mknk2 rna, Hadh rna, Scarf2 rna, 2310036O22Rik rna, Acsf2 rna, Cxcr4 rna, Ddi2 rna, Mtch2 rna, Zfp692 rna, Ifngr2 rna, March6 rna, Rundc3a rna, Snhg3 rna, Kpna2 rna, Sox15 rna, BC005537 rna, Hdac10 rna, Pcsk7 rna, Npm3 rna, Pfkl rna, Gabarap rna, Serpina10 rna, Ddx51 rna, Sdk2 rna, Csnk1g2 rna, Pi4ka rna, Rnf115 rna, Sumo3 rna, Gnpat rna, Masp2 rna, Tbrg4 rna, Vamp2 rna, Sdf2l1 rna, Alg9 rna, Cth rna, Parvg rna, Tssk5 rna, Sh3rf1 rna, Zranb2 rna, Sec24c rna, Recql5 rna, Psmd6 rna, Parl rna, Rsl24d1 rna, Rnf5 rna, Mdn1 rna, Rab4b rna, Rexo1 rna, Thumpd3 rna, Atp13a2 rna, Pou2af1 rna, Timm23 rna, Chd3 rna, Tmbim6 rna, Ifrd2 rna, Srsf5 rna, Gnas rna, Smg5 rna, Hnrnpab rna, Mal rna, Pex19 rna, Srpr rna, Rnf4 rna, Olfr1163 rna, Traf2 rna, Bap1 rna, Aspa rna, Shisa5 rna, Acaca rna, Ddx50 rna, Olfr684 rna, Rbx1 rna, Coq6 rna, Dtnb rna, Eif4g1 rna, Morc2a rna, Opn5 rna, Anapc2 rna, Lrrc33 rna, Rabggtb rna, Pdia6 rna, Tcf3 rna, Glt8d1 rna, Wdr61 rna, Inhbb rna, Adnp2 rna, Ilf3 rna, Ubp1 rna, Ranbp3 rna, R3hdm1 rna, Mcm7 rna, Xrn2 rna, Hiat1 rna, Mcm4 rna, Pa2g4 rna, P2rx4 rna, Dand5 rna, Slc29a1 rna, Elovl1 rna, Ccna2 rna, Rbm38 rna, Dtymk rna, Appbp2 rna, ORF61 rna, Mef2d rna, Mkrn1 rna, Tkt rna, Ddx49 rna, Dgkz rna, Amy1 rna, Nat10 rna, Ankzf1 rna, Cabin1 rna, Ptp4a2 rna, Lactb2 rna, Pml rna, Imp3 rna, Polr2d rna, Bst2 rna, Emd rna, 2010204K13Rik rna, D4Wsu53e rna, Lrrc71 rna, Rcl1 rna, Arhgap23 rna, Ahcy rna, Bhlhe40 rna, Cyb5r1 rna, Bag3 rna, Ivns1abp rna, Lphn1 rna, Ak2 rna, Spcs3 rna, Tug1 rna, Nedd8 rna, B4galt1 rna, Pitpnm2 rna, 2410001C21Rik rna, Actc1 rna, Rasal1 rna, Rnf123 rna, TDPOZ1 rna, 1300001I01Rik rna, Xrcc6bp1 rna, Rer1 rna, Cyb5b rna, Pcnp rna, Stmn1 rna, Nup62 rna, Gna11 rna, Ncapd2 rna, Dpp7 rna, Vipas39 rna, Arfgap1 rna, Cd72 rna, Mll2 rna, Klhdc2 rna, Mll3 rna, Rmnd1 rna, 2810008D09Rik rna, Wdr77 rna, Slc35c2 rna, Tlk2 rna, Pdcd6 rna, Irf3 rna, Rgl2 rna, Rrnad1 rna, Clk1 rna, BC005624 rna, Zcchc17 rna, Fermt3 rna, Dync1li1 rna, Ing4 rna, Ace rna, Mettl22 rna, Tef rna, Dnaja3 rna, Pafah1b3 rna, Pdcd11 rna, Atp2a1 rna, Sall1 rna, Ctsa rna, Atg4d rna, Rbm6 rna, Slc25a12 rna, Psmb7 rna, Dctn2 rna, Ino80 rna, Chtop rna, Fbxl3 rna, Bmi1 rna, Csnk1d rna, Arl1 rna, Clcn4-2 rna, Tuba3a rna, Oxct1 rna, Trim25 rna, Tbc1d23 rna, Pnp rna, Mbtd1 rna, Trim11 rna, Akt3 rna, Kif1c rna, Prpsap1 rna, Smap2 rna, Larp1 rna, Olfr456 rna, Supt4h1 rna, Spata2 rna, Uhrf1bp1l rna, Sae1 rna). rna immunoprecipitation, B cell, spleen, PMID 23553835